A model for the repair of abortive TOP2 cleavage complexes
TDP2, TOP2, and SUMO: what is ZATT about?. Guido Zagnoli-Vieira, et al. Cell Res. 2017 Dec;27(12):1405-1406. PMC5717409, F1

A model for the repair of abortive TOP2 cleavage complexes. Top, TOP2 becomes transiently linked to the 5′-terminus of a DSB during its normal catalytic cycle via a phosphotyrosine bond, represented by the 'Y' on the DNA strand. Occasionally, these TOP2 cleavage complexes (TOP2cc) can become abortive, and thus require DSB repair for their removal. TOP2 can be removed from the 5′-termini of the DSBs by a potentially mutagenic mechanism that employs nucleases such as MRE11/RAD50/NBS1 (MRN) complex and CtIP. The DNA double strand break can then be repaired by homologous recombination (HR) or non-homologous end-joining (NHEJ). Alternatively, abortive TOP2cc can be repaired by TDP2-dependent mechanisms, providing an error-free route that does not require DNA degradation. Middle, the abortive TOP2cc is sumoylated by ZATT (left), and/or ubiquitylated (right). Bottom, TDP2 is recruited to the abortive TOP2cc by interaction with SUMO (left), and/or possibly ubiquitin (right), releasing TOP2 from the DSB by a hydrolytic mechanism. Note that the pathway on the left does not require proteosome activity, because ZATT and/or SUMO renders the phosphotyrosine bond accessible to TDP2. In contrast, the pathway on the right employs proteosome activity to render the 5′-phosphotyrosine bond visible to TDP2. Both TDP2-dependent pathways result in a DSB that can be ligated during NHEJ without nucleolytic processing, providing an error-free mechanism for DSB repair. Small black circles represents SUMO2 chains and orange circles represents ubiquitin chains.
